Curated chemical-gene interactions, Comparative Toxicogenomics Database
Organism: Biomphalaria glabrata

Interactions in context:
- the compound inhibits the reaction [Phenylephrine results in increased expression of HSP70 mRNA] (PMID 11682614)

Compound: calphostin C (MeSH C058819)
